Organism: Mus musculus
Source: TRRUST v2
Content: regulatory links found by sentence-based text mining and checked by hand

Activated targets (9):
- Il2ra (interleukin 2 receptor, alpha chain): PMID 10210776, 11278301
- Sftpb (surfactant associated protein B): PMID 21317380
- Il9 (interleukin 9): PMID 24879792, 23376058, 23727894
- Cdkn2b (cyclin dependent kinase inhibitor 2B): PMID 21038417
- Il10 (interleukin 10): PMID 23797738
- Dpagt1 (dolichyl-phosphate N-acetylglucosaminephosphotransferase 1): PMID 12649593
- Clnk (cytokine-dependent hematopoietic cell linker): PMID 15358227
- Fam89b (family with sequence similarity 89, member B): PMID 10482620
- Bcl2l1 (BCL2-like 1): PMID 10979976, 10428780, 15677477

Repressed targets (2):
- Nr3c1 (nuclear receptor subfamily 3, group C, member 1): PMID 11435608
- Csf3 (colony stimulating factor 3 (granulocyte)): PMID 17710127

Targets reported both ways (1):
- Csn2 (casein beta): PMID 12954634, 18583090, 11604235, 12060651, 14646587, 16973758

Targets, direction not stated (13):
- Ar (androgen receptor): PMID 19417088
- Csf2 (colony stimulating factor 2 (granulocyte-macrophage)): PMID 18945591
- Csn1s1 (casein alpha s1): PMID 16293640
- Dpf3 (double PHD fingers 3): PMID 24155890
- Epor (erythropoietin receptor): PMID 15730854
- Grb10 (growth factor receptor bound protein 10): PMID 16293640
- Mir21a (microRNA 21a): PMID 21469086
- Pck1 (phosphoenolpyruvate carboxykinase 1, cytosolic): PMID 22977252
- Pdk4 (pyruvate dehydrogenase kinase, isoenzyme 4): PMID 22698918
- Prf1 (perforin 1 (pore forming protein)): PMID 20096607
- Psap (prosaposin): PMID 16293640
- Socs2 (suppressor of cytokine signaling 2): PMID 25088465
- Socs3 (suppressor of cytokine signaling 3): PMID 17609438

Transcription factor: Stat5a (signal transducer and activator of transcription 5A)
